# GLN3 regulon (part 4 of 4)

Organism: Saccharomyces cerevisiae S288c
Source: YEASTRACT+
Targets: 4942 genes: 379 with DNA binding evidence, 4870 with expression evidence, 307 with both
Sign: positive means that the factor raises the gene's expression

YJR029W, YLR410W-B, YMR046C, YMR050C, YNL054W-B, YOR192C-B, YPR158W-B, YNCN0008C, YNCD0020W, YNCH0001W, YNCM0020W, YNCG0008W, YNCP0019W, RPR1, YBL100W-A, YBL100W-B, ADF1, YCL048W-A

RNA-seq analysis - WT vs TF Deletion (indirect evidence; Ponomarova 2017, PMID 28964698). Strain S90. Condition: Grown in CDM35 at 30 ºC and harvested at OD600 of 1. Transcription factor gene deletion. Genes positively regulated (1343):
SEO1, PHO5, PBY1, VID24, IML3, RAD16, CKS1, MEC1, BMT2, MAK5, SUP45, SPP381, RPB5, CNS1, EXO5, NPL4, SMY2, SMP1, RIM2, BEM1, MET8, YBR220C, YBR225W, ABD1, AAG1,
ERT1, YBR242W, GPX2, ENP1, YBR259W, RGD1, REI1, SLM6, BIT2, EFM2, CHK1, DUG2, YBR287W, SUL1, PCA1, PHO89, COS2, VBA3, KRR1, SPB1, EMC1, MGR1, ATG22, SRO9, GFD2,
RNQ1, NFS1, YCL002C, SRD1, FEN2, PHO87, BUD23, ARE1, CTR86, PWP2, BUD31, RSA4, SRB8, TRX3, YCR087C-A, GIT1, COS7, YPD1, SHS1, GDH2, NOP6, CWC2, NHP2, ACK1, TRM8,
NUS1, DLD2, NRP1, STE7, SAS10, RPC53, NOP14, RPN5, CCT4, SRF1, YDL124W, SNA4, UBP1, TRM3, RRP42, POL3, RPN6, LUC7, SYO1, TSR1, RAD59, PSA1, LHP1, SIR2, NAT1,
PRM7, BSC1, PUS9, DBP10, RPN4, NOP1, RPT2, RAD57, SOK1, KCS1, GCV1, DAS2, FAL1, EHD3, ENA5, ENA2, ENA1, VMS1, PST1, YOS9, MAK21, RRG1, FMP16, PDC2, RRP8,
RRP1, VTC5, RLI1, ARX1, STE5, SPO71, TMN2, TMA64, TRM1, INO2, MTC5, YCF1, ENT5, RPA14, SSY1, ACL4, TRM82, SUP35, NVJ3, SCC2, ATC1, CCT6, SLY1, RVB1, NUP42,
MSS116, RKM2, MSC2, EBS1, GCD6, TCP1, CRF1, SIR4, PCF11, YDR239C, SNU56, PRP28, YDR249C, MET32, RKM4, HEL2, YDR274C, PHM6, ZIP1, HRQ1, SRP101, BFR2, PRO1, RSC3, SSF2,
ASP1, UTP4, GPI8, YDR338C, SVF1, YPS7, SBE2, TRR1, BCP1, ESC2, CDC40, ESF1, ARO10, RPT3, SXM1, UTP5, RAD30, HKR1, SIP1, RPN9, NPL3, LRS4, APT2, UTP6, TSA2,
STP1, RMT2, TRS31, PHO8, KRE2, VPS60, SLD5, PKH1, IZH1, PUF6, SAM2, YDR514C, SLF1, SPS1, AGE1, RBA50, APA2, RMD6, PRB1, PCM1, POL5, MAK10, TCA17, GTA1, GDA1,
RAD23, SPF1, SNU13, GEA2, URA3, MMS21, NOP16, YND1, NUG1, SEC3, PRP22, ISC1, RPN3, GCD11, ARB1, PHM8, KRE29, GLN3, MXR1, SAH1, MEI4, TPA1, GPP2, VTC1, PTP3,
UTP7, MET6, TSC11, SHC1, PRS2, UBC6, SSA4, NUP157, KAP123, BOI2, SLX8, DSE1, NSA2, LCP5, COM2, PMD1, YER137C, EMP65, UBP5, FTR1, SCC4, SPT15, SPI1, OXA1, BEM2,
PAB1, BCK2, CCA1, RPH1, BRR2, AGP3, ALR2, OTU1, FET5, BST1, EPL1, BUD27, CDC4, BLM10, VTC2, SPB4, DEG1, NIC96, GCN20, PTR3, MET10, PHO4, CDC26, RMD8, PRE4,
ZRT1, ZIP2, RAI1, TAD1, CSE1, EMC4, CLG1, SKI8, NCS6, STR3, TOS3, MPT5, YGL176C, NUP49, ROK1, SPO74, SUA5, CUP2, ROG1, GPI10, FLC3, SOH1, MON1, NAB2, GPG1,
PRP43, SLD3, NSA1, LSG1, NBP35, DBP3, HNM1, OLE1, YGL039W, CGR1, SCW11, KAP122, PUF4, PDR1, LEU1, CUL3, PEX31, TFG2, ECT1, CAX4, ACB1, KSS1, NQM1, UFD1, YGR054W,
MUP1, RSC1, LST7, ADE6, YGR079W, SLX9, GCD2, PDC6, NNF2, UTP22, PRP31, DRN1, NOP7, YGR117C, PPT1, UTP8, LSB1, ENP2, ECL1, GPC1, CYS4, MTR3, NSR1, TIF4631, TRS65,
PUS6, RBG2, ATF2, HGH1, CRH1, HIP1, SKI6, YPP1, ELP2, YGR201C, SER2, TRX2, ZPR1, SLI1, GPI1, CCH1, CRM1, DIE2, SMI1, PHO81, SDA1, NOP19, GND2, SAY1, MES1,
RNH70, CAB4, PXR1, UPA1, COS6, ARN2, ARN1, EFM1, MUP3, ECM29, YHL017W, DUR3, OTU2, YHL012W, PRS3, YHL008C, STE20, NEM1, RPN1, SLT2, ERC1, BRL1, BCD1, NCP1, CIC1,
SSZ1, RRP3, SSF1, RRP4, TRM5, ERG7, OSH3, YHR078W, IRE1, STE12, IPI1, RPF1, GAR1, HXT5, YPT35, FUR1, NSG1, SPL2, ARO9, SPS100, DSE2, RPC10, CRP1, IMP3, MTC6,
LAM1, PRP8, MTG2, DBP8, NMD3, IKI1, ERG9, UTP9, RIX1, RPN10, SMN1, SCH9, SKN7, CRG1, PHO12, POT1, BNR1, ESL1, MCM10, SLN1, ATG32, PAN6, SSL2, CCT2, ASG1,
MET18, RRT14, QDR1, PRM5, HPM1, YIL108W, SHQ1, DPH1, BMT5, YIL092W, UTP25, ICE2, AIR1, SER33, SPO22, EFM4, PCL7, NEO1, SYG1, MET30, NOT3, ULP2, SSM4, FAF1, SGN1,
MPH1, STS1, SQT1, MET28, YVH1, MGA2, GTT1, YIR042C, OPT1, YJL206C, RCY1, PHO90, JJJ2, HSP150, VPS35, DAS1, RPA34, YUR1, TIF2, TRK1, GCD14, ALB1, PHO86, CCT7, GZF3,
UTP10, YJL107C, GSH1, LSB6, CHS6, SAP185, BCK1, RRN7, TPH3, CCT3, VTC4, NOP9, CCT8, MPP10, MRX12, SUI2, MET3, TES1, URB2, NUP85, UTR1, RAD7, KCH1, HIT1, CBF1,
RPA12, CCT5, RFC2, LIA1, BIR1, GRR1, JJJ3, TDA4, YJR124C, VPS70, EFM3, NMD5, MET5, HIR3, HMS2, BAT2, DAN4, PGU1, COS5, YKL222C, URA1, LOS1, PTK1, DPH2, SPE1,
FAS1, PRS1, LST4, ZRT3, TPO5, SNU114, EBP2, TPK3, MCD4, PIR3, KDX1, RCN1, RSM22, AVT3, RPT1, LTV1, CTK1, RRN3, YKL107W, GFA1, UTP11, YJU2, YJU3, CUE2, SRX1,
RRP14, TEF4, DHR2, PSG1, MUD2, LHS1, YKL070W, DEF1, ASK1, ANR2, MAE1, TFA1, MAK11, SPT23, URB1, UFD4, MRT4, BYE1, AUR1, MET14, OSH6, PRY2, IRS4, DBP7, RPC37,
GMH1, GAP1, YKR041W, FMP46, TRK2, YSR3, TRM2, UTP30, KTR2, TFA2, MET1, DRE2, TRZ1, MTD1, RPF2, NUP133, PRP16, SRL3, SRP40, PCK1, BAS1, VBA5, MHT1, MMP1, YLL054C,
GRC3, RIX7, KNS1, SOF1, DRS1, YLR001C, NOC3, CMS1, NSE1, RLP24, PPR1, BRE2, MEU1, YEH2, UBR2, FRE8, FCF2, IES3, SHM2, FRS1, BMT6, PET309, RGR1, RFU1, BUD20,
FMP25, ALT1, SUL2, GIS3, KIN2, CHA4, ICT1, ERG27, REA1, REX3, YLR108C, MSL5, YPS1, DIP2, ZRT2, CKI1, NHA1, SLS1, DPH6, ACF2, SPE4, TAG1, CBF5, SAM1, EMG1,
SKG3, PEX13, PWP1, NOP56, PBA1, CDC123, RSA3, UTP13, IFH1, BUR2, CSC1, ARV1, GPN3, MAP1, IRC20, RCK2, YEF3, HAP1, LCB5, RED1, DBP9, CTS1, YLR287C, GCD7, YLR302C,
MET17, MMS22, CWC24, NMA1, MID2, NUP2, SGD1, FKS1, KAP95, ADE13, DCR2, YLR363W-A, GRX8, CSR1, IKI3, SWC7, STE23, AFG2, SKI2, DUS3, UTP21, VIP1, INA1, YLR419W, MAG2,
SEN1, ATG23, CNA1, TSR2, ECM7, FPR4, HMG2, COS3, YML131W, ERO1, ERG13, PGA3, PHO84, DAT1, BUL2, SEC65, NUP188, ARG81, YML096W, RAD10, UTP14, UFO1, TDA9, DUS1, HMG1,
OGG1, SML1, RRN11, AMD1, RAD52, NDC1, TSA1, NSE5, APT1, YML018C, PPZ1, TAF11, TRM9, SPT5, YAP1, GIS4, TRM12, MIX17, MVP1, TAF4, PLB2, CLU1, BUD22, MAC1, ARP9,
RCH1, MIH1, CCS1, ERB1, RNA14, UBX4, SEC14, NAM7, VBA1, YMR090W, NPL6, UTP15, MUB1, SPG4, EUC1, ADE17, NCW1, ECM16, POM152, RRB1, TIF34, LDO45, NUP53, HLJ1, PAH1,
MME1, DDR48, PAI3, SIP18, MMT1, CTL1, YMR181C, ADD37, RTP1, GCV2, GYL1, DML1, EFR3, CEF1, SCJ1, GUA1, UBP8, RRP5, RNA1, DFG5, RNT1, FAA4, ROY1, TRM732, RSN1,
PRP24, URA10, BUL1, DSK2, RIT1, NGL2, DSS1, HSH155, HAS1, JNM1, LCB1, ADE4, PSE1, NIP1, UPA2, ELP6, DIA1, ADH6, COS1, PFA3, EMW1, KRI1, TRF5, CLA4, MON2,
PUS4, POP3, MET2, BOR1, ORC5, FOL1, RTC4, NRD1, RAD50, MPA43, RPA49, NAR1, LAP3, KEX2, YNL234W, BNI4, ELA1, JJJ1, POP1, ALG9, MGS1, PPN2, RAP1, MER1, YNL208W,
RIO2, SPS19, PSY2, DUG3, SRP1, SWT21, UBP10, IPI3, NOP13, YNL165W, IBD2, RIA1, YNL162W-A, YGP1, NSG2, CUZ1, AAH1, KRE33, NAF1, NMA111, NCS2, RPC19, DBP2, NOP15, AVT4,
YNL095C, APP1, TCB2, SAL1, IMP4, SUN4, GCD10, NOP2, POR1, VAC7, MSG5, BOP3, BCL1, EFM6, FAP1, RCM1, HDA1, HEF3, RLP7, PRP2, URK1, PHO91, ACC1, ARE2, MPP6,
ZNG1, DBP6, ZRG17, MVD1, TRM112, YNR048W, POP2, NOG2, ESF2, FRE4, PUL4, COS10, ZPS1, GRE2, NOP8, PPM2, BSC6, YOL131W, ALR1, YGK3, TRM13, TRM11, SMF1, PAP2, NDJ1,
IZH4, SDD3, WRS1, HAL9, REX4, AVO1, BRX1, YOL075C, HST1, RTG1, RIB2, PRS5, NOP12, YOL036W, SMC5, YAP7, MDM38, TSR4, DIS3, TOS7, TLG2, HRD1, RCL1, TOP1, IZH2,
RRP6, UTP23, TSR3, YOR008C-A, TIR4, SFM1, AHC1, DFG16, DBP5, RAT1, NOB1, BUD21, TMA46, RKI1, NUP1, PIN2, VAM3, RGS2, INP53, RPO31, RPT5, RTC5, RIO1, ADE2, SFL1,
PNO1, SMP3, SLP1, MTR10, SWT1, GLN4, ALE1, HEM15, MSB1, MCA1, DED1, GEP3, NOC2, RET1, PTP2, NPT1, RFC1, ISU2, KIN4, HES1, YOR238W, ABP140, PUS7, TMA16, RPT4,
GCD1, GPN2, YTM1, MOD5, YOR283W, RRP36, RRS1, RRG7, MCH5, SNU66, NOP58, FRT1, PDR10, ALA1, KRE5, YOR338W, RPA43, RPA190, CIN1, MEK1, VTS1, PDE2, PRT1, GDH1, ATF1,
AMF1, FIT2, FIT3, SAM3, PBI1, DIM1, KEL3, YPL245W, SRP68, YAR1, SUI3, RVB2, FAS2, NEW1, GRE1, BMS1, PUS1, NIP7, SRP72, TYW1, HRR25, AFT2, YIG1, CSM4, RSA1,
PRM3, NAB3, MRN1, RTT10, CTI6, TCO89, PPQ1, TRE1, NIP100, MEX67, YPL162C, PET20, PRP46, YPL150W, ATG5, NOP53, NAN1, KAP120, TFB2, IDI1, GDE1, DPC25, SSE1, ELP4, NOG1,
RLM1, YPL088W, ELP3, MUK1, BTS1, YPL068C, OAZ1, NOP4, TRM44, ERG10, VTC3, CTF19, IRC15, RRP12, RPA135, TIF6, SRO7, GLN1, TIF5, TAH18, ATG11, TFB4, ARO7, YPR071W, NOT5,
YPR078C, ASA1, SUA7, SYT1, YPR096C, RPN7, RPC40, MRD1, ALE2, THI22, YLH47, YPR127W, SPN1, RRP9, MEP3, RRP15, NOC4, PIN3, KRE6, SGV1, TIF3, MMS1, MET16, JIP5, PZF1,
RPC82, OPT2, SGE1, GDH3, ECM1, CNE1, FLC2, RBG1, FUN12, FUN19, DRS2, MAK16, FUN30, CYS3, NUP60, BUD14, ADE1, CDC15, PHO11, PAU9, SRO77, ROX3, CDC27, YBL081W, NUP170,
KTI11, YBL071C, AST1, PRS4, UBP13, SKT5, SHP1, YBL055C, TOD6, MOH1, RRT1, URA7, YBL036C, NCL1, MCM2, PIM1, RRN6, SCT1, HIR1, PDR3, UTP20, GPI18, RCR1, FLR1, KAP104,
CHS3, RKM3, HMT1, CST26, PRP6, UBP14, TRM7, TIP1, TAT1, PFF1, RPG1, SEC18, MIS1, KHA1, DPB11, TRL1, ALY2, SCP160, NET1, UTP18, NUP82, BNA3, BIT61, ZAP1, MTR4,
UBX6, NSP1, NUP192, TAD2, HCA4, YAR009C, YCL019W, TYC1, YDR034C-D, YBL005W-B, YDR098C-B, YDR098C-A, YDR170W-A, YDR316W-B, YDR316W-A, YDR365W-B, YER160C, YER138C, ITS2-1, YFL002W-A, YGR161C-D, YGR027W-B, YGR038C-B, YJL136W-A, YJR027W,
YJR028W, YJR026W, YLR157C-B, YKL068W-A, YLR035C-A, YLR227W-B, YML045W, YML039W, YML040W, YMR045C, YNL277W-A, YNL284C-A, YNL284C-B, YNL054W-A, SLO1, YOL103W-B, YNR075C-A, YOL103W-A, YOR142W-B, YOR142W-A, ITS1-1, YOR343W-B, YOR376W-A, YPL257W-B, YPR158C-D,
SNR191, YPR137C-B, YPR137C-A, YPR158W-A, YBL005W-A, YBR012W-A, YBL071C-B, MNC1, SNR24, SNR38, SNR39, SNR44, SNR5, SNR54, YBR012W-B, YCL020W, YDR210C-D, YDR210W-B, YDR261C-D, YDR261W-A, YDR261W-B, YFL002W-B, YGR161W-A, YGR161W-B, YHR214C-B,
YJR029W, YLR410W-B, YMR046C, YMR050C, YNL054W-B, YOR192C-B, YPR158W-B, YNCN0008C, YNCD0020W, YNCH0001W, YNCM0020W, YNCG0008W, YNCP0019W, RPR1, YBL100W-A, YBL100W-B, ADF1, YCL048W-A

RNA-seq analysis - WT vs TF Deletion (indirect evidence; Ponomarova 2017, PMID 28964698). Strain S90. Condition: Second acidic phase (day 21): Giant colonies grown on GM solid agar (1% yeast extract, 3% glycerol, 2% agar, 30 mM CaCl2) at room temperature; colonies harvested at day 21, corresponding to the second acidic phase. Genes negatively regulated (1389):
NHP6B, YBR096W, YMC2, CMD1, YSA1, LYS2, TFC1, TPS1, ATG14, AGP2, YBR137W, ATG42, ADH5, RTC2, YSW1, ARA1, APD1, ICS2, IFA38, TYR1, SSE2, EHT1, YPC1, YBR184W, MBA1,
PGI1, DER1, LDH1, ERV15, AME1, SDS24, PYC2, PDB1, OM14, DAD3, ARC40, THI2, VVS1, HIS7, ARO4, SPO23, MRPS5, DUT1, SRB6, TRS20, RCF3, RIB5, MIC12, MRPL37, SDH8,
PAF1, MRPL27, MAL33, MAL31, PBN1, APA1, SPS22, YCL042W, GLK1, LSB5, MXR2, HIS4, FUS1, FRM2, LEU2, ILV6, STP22, RER1, YCL001W-A, YCL001W-B, YCP4, CIT2, PGK1, HSP30, YCR023C,
SLM5, RIM1, RPS14A, RRT12, IMG1, THR4, TAH1, CPR4, IMG2, SOL2, ERS1, PTC6, CSM1, ABP1, KIN82, YCR099C, EMA35, SOR2, HXT15, THI13, AAD4, OST4, HO, DTD1, RRI1,
RTN2, GGC1, ASF2, SNF3, PPH22, YDL186W, RPL41A, MRX19, INH1, GLT1, UGA3, MSH5, CRD1, SCM3, ARF2, RDI1, STF1, HNT1, TMA17, MSS2, QRI7, DUN1, PMT5, UBX3, YDL085C-A,
MRK1, MDH3, YET3, BDF2, COX9, IDP1, MCH1, STP4, NPC2, ARP2, GPD1, GPM2, OSH2, ERP3, GRX6, YDL009C, APC11, ATP16, MCD1, RCR2, GAL3, YDR010C, SNQ2, RPL4B, DAD1,
VPS54, PST2, LYS14, ARO3, HEM13, BAP3, HEM12, TPI1, YDR061W, AIM7, DOS2, SNF11, TPS2, RAD55, TVP23, SSS1, UBC13, GIS1, TVP15, TMS1, PDS1, APC4, ARO1, KGD2, CPR1,
HOM2, ARG82, HMO1, SDH4, CSN9, HST4, SPC19, AHA1, ADR1, MFB1, HTB1, HTA1, ADK1, IVY1, COX20, LYS4, VHS1, YDR248C, BTT1, CHL4, HSP78, YAP6, PMP3, MTH1, DPP1,
MGP12, INM2, RTT103, MHR1, SUR2, ATP5, GPI11, SRB7, OMS1, MCM21, DAD4, PEX3, HXT7, HXT6, HXT3, TRP4, SPC110, CNL1, GGA1, CTS2, LSM6, YRA1, NKP1, ATO3, MUS81,
IAT4, DIT1, MRP20, PDR15, STE14, DFM1, DYN2, SNX41, PPM1, DOT1, YDR444W, YHP1, PPN1, GUK1, MFA1, MRPL28, SDC1, PEX29, DIG2, RIB3, PAC11, PLM2, SPG3, SMT3, SDH7,
EMI1, EMI2, GRH1, EUG1, SNA2, QCR7, CAB1, KRE28, FIT1, PAD1, FDC1, IRC4, YRF1-1, DSF1, HXT13, HPA3, SOM1, SDD1, HAT2, AFG1, FRD1, YEF1, CYC7, UTR4, VMA3,
RIP1, GTT3, UBC8, GLC3, GCN4, IRC22, PMI40, FMP52, HEM14, BUD25, FAA2, BIM1, GPA2, PRO3, YAT2, CHZ1, YPT31, HVG1, YER039C-A, ERG28, SPO73, HOM3, PIC2, HIS1, HMF1,
PET117, PCL6, THO1, ICL1, RGI1, ARG56, RNR1, ALD5, YER079W, YER084W, ILV1, AIM10, SBH1, TRP2, AIM11, RAD51, UBP9, MAM1, SWI4, AVT6, YER134C, COX15, BUR6, ADK2, TMT1,
BMH1, FMP10, YRF1-2, YFL068W, YFL067W, DDI3, SNO3, SNZ3, THI5, AQY3, DAK2, ZNF1, FMP32, SEC53, YFL040W, ACT1, TUB2, CAK1, CAF16, STE2, PAU5, LPD1, SMX2, GNA1, MDJ1,
YFL015C, YFL012W, YPI1, DCV1, CMK1, GSY1, AIP5, IGD1, YFR018C, PES4, HIS2, ULI1, ECO1, RPL29, QCR6, YFR035C, ERJ5, IRC6, CNN1, BNA6, KGD4, HXK1, YFR054C, HXK2, HFM1,
RMR1, HAP2, SAP4, VID30, OST5, MTC3, COG1, BOL2, MDM34, YPT32, MIG2, YGL204C, ARO8, EMP24, YIP4, RAD54, SUT1, YIP5, AIM14, RCK1, ARI1, PEX14, ARO2, RRT6, MRF1,
YGL118C, SNF4, YGL108C, MLC1, VPS73, TOS8, SPC105, MF(ALPHA)2, MIY3, MPC1, KXD1, DUO1, PKP2, PRM8, ALG13, PNC1, MIG1, HOP2, AGA2, RPL30, CWH41, TRP5, JAC1, ERG4, PMC1,
COG7, STF2, YGR017W, YGR018C, VMA7, YGR026W, RPS25A, ERV1, IMO32, YGR050C, MCO32, SPR3, YGR067C, ROM1, MRPL25, TWF1, PIL1, CTT1, TPC1, TEL2, VMA21, CLB1, CLB6, SHY1, YGR122W,
ASN2, YGR127W, YGR130C, THI4, YGR153W, RTS3, CLC1, CBP4, OKP1, RNR4, TIM13, BUB1, TDH3, PDX1, XKS1, PCT1, YCH1, TDA10, MVB12, CIR1, TOS2, PET54, BNS1, PHB2, YHB1,
PEX21, MPC3, BRF1, CPD1, SOL4, GCN5, ENO1, COQ6, TNA1, FOL2, RTT102, SCW4, IMA1, MAL13, MAL11, YRF1-3, YHL050C, SBP1, GUT1, GOS1, WSC4, SNF6, RIM4, AIM17, RPS20,
TIM10, YSC84, ARG4, ECM12, VMA16, YHI9, YHR033W, RRF1, VMA10, SRB2, DOG2, DOG1, INM1, FSH1, COX6, YHR054C, RSC30, CPR2, PCL5, RTC3, HXT4, GRE3, ERP5, YHR125W, YHR130C,
IGO2, YHR140W, SPO16, RTT107, YAP1801, MPC2, SOL3, CDC23, YHR173C, ENO2, STB5, YHR180W, GND1, PFS1, CTF8, EGD2, MDM31, NVJ1, AIM18, SET5, YHR210C, IMD2, YHR219W, IMA3, YIL165C,
NIT1, YIL163C, SUC2, COA1, GUT2, RPL40A, OM45, AYR1, QDR2, RPI1, HIS5, SDP1, HOS4, COX5B, PFK26, XBP1, SGA1, FMC1, FYV10, LYS12, AIM19, YIL067C, RNR3, YRB2, ARC15,
VHR1, GPP1, PIG2, PKP1, PRM2, CST6, CAP2, IRR1, SNL1, YIL014C-A, TIR3, EST3, YIL001W, AIM21, VLD1, YIR016W, SEC11, INA22, DAL1, DCG1, LYS1, NRE1, IRC24, YPS6, IMA4,
YJL218W, REE1, IMA5, ECM25, ACO2, GON7, RFA3, CPS1, TPK1, FMP33, PIR5, SNA3, RPB4, GLG2, LCB3, AIM23, ASF1, MEF2, RNR2, SAG1, APL1, POL31, TDH2, SPC1, ILV3,
ESS1, BNA1, RBH2, PET191, VPS55, CYC1, APS2, MNN14, ARP3, MOG1, BNA2, ACF4, TMH11, STE18, YUH1, URA8, CPA2, YMR1, PXP2, NNF1, ILM1, JHD2, ATP2, IBA57, RSF2,
STR2, HOM6, YJR149W, YJR154W, AAD10, THI11, SOR1, SRY1, TRP3, STE6, MNN4, ACP1, PXA2, ASH1, NNK1, MRPL38, YKL162C, ELF1, GPM1, MCR1, SDH1, MRP8, SDH3, TGL1, SHE2,
PGM1, SRP21, VPH2, RAD27, HAP4, SLD2, APE1, YPF1, CWP2, BUD2, YKL091C, CAB3, MDH1, HOT13, VMA5, YKL069W, YNK1, YKL063C, MSN4, FBA1, CSE4, PRI2, PHD1, SPC42, AIM26,
UGP1, TUL1, YKL033W-A, SKA1, ATP7, ARC19, CCE1, LAC1, CAP1, VPS1, MEH1, SPC34, RPS21A, GLG1, CCP1, GPT2, AIM29, YKR075C, MSA2, DAD2, UBP11, SIR1, YLL067C, YLL066C, YLL053C,
COF1, LDB18, ATG10, SDH2, TPO1, SSA2, POM33, RTT109, LOT6, IZH3, AAT2, RPL15A, COX12, NFG1, TRX1, STU2, MLO50, EMA19, OSW2, ERG3, REX2, RPL22A, SPC3, XYL2, SIC1,
EMP46, SRL2, APC9, CDC45, CCW12, YLR112W, SRN2, RRN5, PUT1, GID11, PCD1, YLR152C, RNH203, ASP3-1, ASP3-2, ASP3-3, YLR159W, ASP3-4, YLR161W, RPS31, APS1, YLR177W, VTA1, TOS4, UPS1,
COQ9, QRI5, PNP1, ATG38, TUB4, COA4, CCC1, ECM22, BNA5, EST1, LIP2, SYM1, GSY2, HSP60, TMA7, NEJ1, CMG1, PIG1, YLR278C, RSO55, PUT7, RPS30A, COQ11, ECM38, EXG1,
HRI1, ACO1, CDA1, ATG39, MRPL15, SPH1, YLR326W, TMA10, SPO77, YLR345W, DIC1, NIT3, BUD8, TAL1, ILV5, ATG33, ARC18, NAM2, SMC6, RPS29A, ART10, SEI1, BLS1, VPS36, IMD3,
DIF1, CAR2, LSM3, VMA6, YRF1-4, YRF1-5, YML133C, COX14, TUB3, NDI1, COQ5, ZDS2, CAC2, CUE4, TSL1, TAF13, VPS9, RPM2, TUB1, YML083C, ATP18, CFF1, CPR3, HUG1, SPC2,
YML053C, SUR7, GSF2, PRM6, RCF1, YOX1, ERV25, MRPL39, HXT2, PEX9, CSI1, YMR027W, FAR8, EIS1, CSM3, STB2, BUB2, AAC1, SAM37, ARG7, ABF2, SDD2, PDS5, VPS20, CTF18,
ISF1, ADH3, YMR085W, PDL32, CTF13, SNO1, SNZ1, MTG1, LAF1, YMR103C, YPK2, PGM2, ILV2, YMR114C, YMR122C, GID8, RIM11, FDO1, NDE1, IMP1, YIM1, MRPS8, YMR158C-A, CVM1, INP2,
FPY1, SSO2, HSC82, ICY1, CIK1, CLN1, YMR206W, MGL2, GAS3, FUS2, YHM2, COA6, HOR7, MLO1, TPS3, YMR262W, PPA2, RRN9, SCS7, CAT8, AEP2, TDA1, GOT1, LIP1, ADH2,
GLC8, YMR315W, YMR320W, YMR321C, YRF1-6, SNZ2, THI12, AAD14, RPD3, RFA2, ZIM17, MRPS18, BXI1, TOS6, PCL1, CUS2, MRPL10, WSC2, ERG24, PRM1, GOR1, TOF1, SEC2, ALP1, PDR17,
ATG2, PDR16, CNM67, SSU72, ADE12, PEX17, NNR1, SLZ1, RHO5, MRPL22, MDG1, FMP41, GIM3, INN1, ALF1, LSM7, MFA2, MPF1, SRV2, FPR1, FYV6, NRK1, TEP1, SPC98, ESBP6,
YNL115C, INP52, LEU4, OCA1, RAS2, END3, PMS1, TPM1, APJ1, MSK1, RNH201, LAT1, OCA2, YNL046W, LAP2, YNL040W, IDH1, HHT2, HHF2, SPO1, SIS1, PET8, CIT1, ATO2, NRM1,
YNR014W, MRPL50, SOL1, ARC35, MRPS12, PET494, LYS9, BIO3, YNR068C, BSC5, YNR071C, HXT17, MAN2, AIF1, AAD15, YOL160W, IMA2, DCP1, PEX11, RIB4, GAS4, VPS68, RPL25, RRI2, PTH4,
SKM1, MDY2, ZEO1, COQ3, SPO21, MSH2, DUF1, MHF1, ADH1, ATG19, SDH5, NUF2, MET22, GPD2, ARG1, GPM3, AIM39, DDR2, RRT8, LDS2, OPI10, ESC8, IRC10, YOL014W, HTZ1,
RPB11, YOR012W, ERP4, HSP10, STI1, IRC23, VHS3, YOR062C, RPL3, CYT1, GYP1, NRT1, SGO1, CDC21, LPX1, TCB1, YVC1, KTR1, OST2, LEU9, YOR111W, PFY1, LEO1, CAT5, ORT1,
YOR131C, IDH2, LSC1, ATG40, PET123, PNS1, RPS28A, DCS2, MPC54, GAC1, SYC1, DCI1, GSP2, TUF1, SPR1, PEX27, MRM1, HIS3, AIM41, ODC2, DSC3, HER1, MCP1, DGA1, ENV9,
SRL1, CDC31, DSE3, RBL2, TPO4, FSH3, HUA2, RDL1, YOR289W, MUM3, MBF1, CPA1, SPS4, YOR314W, FAA1, PMT3, PRO2, VMA4, YOR343C, PYK2, CIR2, SNX3, HAP5, YOR376W, PHR1,
YOR387C, YRF1-7, SAM4, ATP15, MDL2, KAR9, ACM1, DIP5, YPL264C, FUM1, BBP1, YAH1, ATG41, RPL36B, GAL4, YPL247C, CIN2, HSP82, VMA11, USV1, MMT2, FMP40, SAR1, IPL1, PGC1,
OXR1, CUP9, SET6, SVS1, RAD53, PXA1, POC4, ISU1, ODC1, HHO1, SPC29, RNY1, HOS3, YPL113C, CAR1, CQD1, FMP30, ATG21, EEB1, SSU1, GLR1, YDC1, ATP4, YPL077C, HTC1,
RGL1, VPS28, ALD6, MFM1, GRX5, SUR1, LEE1, MRX11, SRL4, SMA1, SKS1, RMI1, HST2, CIP1, MRPS16, RET3, TFC8, LSP1, ULA1, CIT3, PDH1, ICL2, MRX21, CMR3, YPR014C,
YPR015C, RLF2, YPR027C, YOP1, CSR2, VMA13, MSF1, NHP6A, YPR053C, BRR1, YMC1, JID1, YPR063C, YPR064W, SNT309, YTH1, GLD1, DBF20, PIS1, CLB5, NCE102, NCA2, TDA6, RHO1, MRP2,
YPR172W, HDA3, GDB1, ATG13, QCR2, SNR86, BDH2, BDH1, PEX22, ACS1, BOL1, CYC3, CDC19, YAL037W, MTW1, FRT2, SAW1, ERP2, SSA1, TFC3, ERP1, RFA1, SEN34, UIP3, PRM9,
MST28, YAR068W, YBL113C, RTG3, SFT2, ATP1, BNA4, SCS22, HOI1, BOI1, PET112, CMC2, IAI11, SAS3, PSY4, COR1, ECM13, MRPL16, RIB1, HEK2, SHE1, YBL029C-A, YBL029W, HAP3, HTA2,
HTB2, ECM15, NTH2, COQ1, HHF1, HHT1, IPP1, GRX7, OLA1, ETR1, RPL4A, PDX3, SCO1, FIG1, QDR3, TCM62, GIP1, FMP23, REB1, RFS1, YBR053C, YRO2, MRX18, TSC3, ORC2,
BAP2, ALG14, YBR071W, SLM4, UBC4, TEC1, AAC3, POL30, SRS2, SIP4, ARG3, IML2, PRY1, ICS3, PSF2, ARG2, YJL068C, DLS1, COA3, YHC3, IKS1, TDH1, CHM7, AIM22, SDH9,
YJL043W, IRC18, YPR204W, CSH1, LYS20, YDR524C-B, YER053C-A, SNR190, YGR109W-A, YGR121W-A, YGR204C-A, SUF10, YGR240C-A, SNR11, RDN5-6, YIL082W-A, DPI8, LLP1, YLR157C-C, LYS21, YLR154C-H, YSF3, GIP2, CMC4, VMA9,
YNL042W-B, YOL164W-A, YOL155W-A, YOL038C-A, MIP6, YRF1-8, COA2, SPO24, YAL037C-A, AAP1, SNR35, SNR43, SNR48, SNR51, SNR70, SUF2, YGR161W-C, YLR159C-A, YPR159C-A, YNCL0007W, NAG1, MIN6, YDR524W-C, YLR157W-D, ICR1,
RUF21, COX26, FMP49, MEO1, RDN5-1, MIN7, YER190C-B, YGL194C-A, YJL077W-A, YPR170W-B, RDN5-2, RDN5-3, RDN5-4, RDN5-5

RNA-seq analysis - WT vs TF Deletion (indirect evidence; Ponomarova 2017, PMID 28964698). Strain S90. Condition: Grown in CDM35 at 30 ºC and harvested at OD600 of 1. Transcription factor gene deletion. Genes negatively regulated (1389):
NHP6B, YBR096W, YMC2, CMD1, YSA1, LYS2, TFC1, TPS1, ATG14, AGP2, YBR137W, ATG42, ADH5, RTC2, YSW1, ARA1, APD1, ICS2, IFA38, TYR1, SSE2, EHT1, YPC1, YBR184W, MBA1,
PGI1, DER1, LDH1, ERV15, AME1, SDS24, PYC2, PDB1, OM14, DAD3, ARC40, THI2, VVS1, HIS7, ARO4, SPO23, MRPS5, DUT1, SRB6, TRS20, RCF3, RIB5, MIC12, MRPL37, SDH8,
PAF1, MRPL27, MAL33, MAL31, PBN1, APA1, SPS22, YCL042W, GLK1, LSB5, MXR2, HIS4, FUS1, FRM2, LEU2, ILV6, STP22, RER1, YCL001W-A, YCL001W-B, YCP4, CIT2, PGK1, HSP30, YCR023C,
SLM5, RIM1, RPS14A, RRT12, IMG1, THR4, TAH1, CPR4, IMG2, SOL2, ERS1, PTC6, CSM1, ABP1, KIN82, YCR099C, EMA35, SOR2, HXT15, THI13, AAD4, OST4, HO, DTD1, RRI1,
RTN2, GGC1, ASF2, SNF3, PPH22, YDL186W, RPL41A, MRX19, INH1, GLT1, UGA3, MSH5, CRD1, SCM3, ARF2, RDI1, STF1, HNT1, TMA17, MSS2, QRI7, DUN1, PMT5, UBX3, YDL085C-A,
MRK1, MDH3, YET3, BDF2, COX9, IDP1, MCH1, STP4, NPC2, ARP2, GPD1, GPM2, OSH2, ERP3, GRX6, YDL009C, APC11, ATP16, MCD1, RCR2, GAL3, YDR010C, SNQ2, RPL4B, DAD1,
VPS54, PST2, LYS14, ARO3, HEM13, BAP3, HEM12, TPI1, YDR061W, AIM7, DOS2, SNF11, TPS2, RAD55, TVP23, SSS1, UBC13, GIS1, TVP15, TMS1, PDS1, APC4, ARO1, KGD2, CPR1,
HOM2, ARG82, HMO1, SDH4, CSN9, HST4, SPC19, AHA1, ADR1, MFB1, HTB1, HTA1, ADK1, IVY1, COX20, LYS4, VHS1, YDR248C, BTT1, CHL4, HSP78, YAP6, PMP3, MTH1, DPP1,
MGP12, INM2, RTT103, MHR1, SUR2, ATP5, GPI11, SRB7, OMS1, MCM21, DAD4, PEX3, HXT7, HXT6, HXT3, TRP4, SPC110, CNL1, GGA1, CTS2, LSM6, YRA1, NKP1, ATO3, MUS81,
IAT4, DIT1, MRP20, PDR15, STE14, DFM1, DYN2, SNX41, PPM1, DOT1, YDR444W, YHP1, PPN1, GUK1, MFA1, MRPL28, SDC1, PEX29, DIG2, RIB3, PAC11, PLM2, SPG3, SMT3, SDH7,
EMI1, EMI2, GRH1, EUG1, SNA2, QCR7, CAB1, KRE28, FIT1, PAD1, FDC1, IRC4, YRF1-1, DSF1, HXT13, HPA3, SOM1, SDD1, HAT2, AFG1, FRD1, YEF1, CYC7, UTR4, VMA3,
RIP1, GTT3, UBC8, GLC3, GCN4, IRC22, PMI40, FMP52, HEM14, BUD25, FAA2, BIM1, GPA2, PRO3, YAT2, CHZ1, YPT31, HVG1, YER039C-A, ERG28, SPO73, HOM3, PIC2, HIS1, HMF1,
PET117, PCL6, THO1, ICL1, RGI1, ARG56, RNR1, ALD5, YER079W, YER084W, ILV1, AIM10, SBH1, TRP2, AIM11, RAD51, UBP9, MAM1, SWI4, AVT6, YER134C, COX15, BUR6, ADK2, TMT1,
BMH1, FMP10, YRF1-2, YFL068W, YFL067W, DDI3, SNO3, SNZ3, THI5, AQY3, DAK2, ZNF1, FMP32, SEC53, YFL040W, ACT1, TUB2, CAK1, CAF16, STE2, PAU5, LPD1, SMX2, GNA1, MDJ1,
YFL015C, YFL012W, YPI1, DCV1, CMK1, GSY1, AIP5, IGD1, YFR018C, PES4, HIS2, ULI1, ECO1, RPL29, QCR6, YFR035C, ERJ5, IRC6, CNN1, BNA6, KGD4, HXK1, YFR054C, HXK2, HFM1,
RMR1, HAP2, SAP4, VID30, OST5, MTC3, COG1, BOL2, MDM34, YPT32, MIG2, YGL204C, ARO8, EMP24, YIP4, RAD54, SUT1, YIP5, AIM14, RCK1, ARI1, PEX14, ARO2, RRT6, MRF1,
YGL118C, SNF4, YGL108C, MLC1, VPS73, TOS8, SPC105, MF(ALPHA)2, MIY3, MPC1, KXD1, DUO1, PKP2, PRM8, ALG13, PNC1, MIG1, HOP2, AGA2, RPL30, CWH41, TRP5, JAC1, ERG4, PMC1,
COG7, STF2, YGR017W, YGR018C, VMA7, YGR026W, RPS25A, ERV1, IMO32, YGR050C, MCO32, SPR3, YGR067C, ROM1, MRPL25, TWF1, PIL1, CTT1, TPC1, TEL2, VMA21, CLB1, CLB6, SHY1, YGR122W,
ASN2, YGR127W, YGR130C, THI4, YGR153W, RTS3, CLC1, CBP4, OKP1, RNR4, TIM13, BUB1, TDH3, PDX1, XKS1, PCT1, YCH1, TDA10, MVB12, CIR1, TOS2, PET54, BNS1, PHB2, YHB1,
PEX21, MPC3, BRF1, CPD1, SOL4, GCN5, ENO1, COQ6, TNA1, FOL2, RTT102, SCW4, IMA1, MAL13, MAL11, YRF1-3, YHL050C, SBP1, GUT1, GOS1, WSC4, SNF6, RIM4, AIM17, RPS20,
TIM10, YSC84, ARG4, ECM12, VMA16, YHI9, YHR033W, RRF1, VMA10, SRB2, DOG2, DOG1, INM1, FSH1, COX6, YHR054C, RSC30, CPR2, PCL5, RTC3, HXT4, GRE3, ERP5, YHR125W, YHR130C,
IGO2, YHR140W, SPO16, RTT107, YAP1801, MPC2, SOL3, CDC23, YHR173C, ENO2, STB5, YHR180W, GND1, PFS1, CTF8, EGD2, MDM31, NVJ1, AIM18, SET5, YHR210C, IMD2, YHR219W, IMA3, YIL165C,
NIT1, YIL163C, SUC2, COA1, GUT2, RPL40A, OM45, AYR1, QDR2, RPI1, HIS5, SDP1, HOS4, COX5B, PFK26, XBP1, SGA1, FMC1, FYV10, LYS12, AIM19, YIL067C, RNR3, YRB2, ARC15,
VHR1, GPP1, PIG2, PKP1, PRM2, CST6, CAP2, IRR1, SNL1, YIL014C-A, TIR3, EST3, YIL001W, AIM21, VLD1, YIR016W, SEC11, INA22, DAL1, DCG1, LYS1, NRE1, IRC24, YPS6, IMA4,
YJL218W, REE1, IMA5, ECM25, ACO2, GON7, RFA3, CPS1, TPK1, FMP33, PIR5, SNA3, RPB4, GLG2, LCB3, AIM23, ASF1, MEF2, RNR2, SAG1, APL1, POL31, TDH2, SPC1, ILV3,
ESS1, BNA1, RBH2, PET191, VPS55, CYC1, APS2, MNN14, ARP3, MOG1, BNA2, ACF4, TMH11, STE18, YUH1, URA8, CPA2, YMR1, PXP2, NNF1, ILM1, JHD2, ATP2, IBA57, RSF2,
STR2, HOM6, YJR149W, YJR154W, AAD10, THI11, SOR1, SRY1, TRP3, STE6, MNN4, ACP1, PXA2, ASH1, NNK1, MRPL38, YKL162C, ELF1, GPM1, MCR1, SDH1, MRP8, SDH3, TGL1, SHE2,
PGM1, SRP21, VPH2, RAD27, HAP4, SLD2, APE1, YPF1, CWP2, BUD2, YKL091C, CAB3, MDH1, HOT13, VMA5, YKL069W, YNK1, YKL063C, MSN4, FBA1, CSE4, PRI2, PHD1, SPC42, AIM26,
UGP1, TUL1, YKL033W-A, SKA1, ATP7, ARC19, CCE1, LAC1, CAP1, VPS1, MEH1, SPC34, RPS21A, GLG1, CCP1, GPT2, AIM29, YKR075C, MSA2, DAD2, UBP11, SIR1, YLL067C, YLL066C, YLL053C,
COF1, LDB18, ATG10, SDH2, TPO1, SSA2, POM33, RTT109, LOT6, IZH3, AAT2, RPL15A, COX12, NFG1, TRX1, STU2, MLO50, EMA19, OSW2, ERG3, REX2, RPL22A, SPC3, XYL2, SIC1,
EMP46, SRL2, APC9, CDC45, CCW12, YLR112W, SRN2, RRN5, PUT1, GID11, PCD1, YLR152C, RNH203, ASP3-1, ASP3-2, ASP3-3, YLR159W, ASP3-4, YLR161W, RPS31, APS1, YLR177W, VTA1, TOS4, UPS1,
COQ9, QRI5, PNP1, ATG38, TUB4, COA4, CCC1, ECM22, BNA5, EST1, LIP2, SYM1, GSY2, HSP60, TMA7, NEJ1, CMG1, PIG1, YLR278C, RSO55, PUT7, RPS30A, COQ11, ECM38, EXG1,
HRI1, ACO1, CDA1, ATG39, MRPL15, SPH1, YLR326W, TMA10, SPO77, YLR345W, DIC1, NIT3, BUD8, TAL1, ILV5, ATG33, ARC18, NAM2, SMC6, RPS29A, ART10, SEI1, BLS1, VPS36, IMD3,
DIF1, CAR2, LSM3, VMA6, YRF1-4, YRF1-5, YML133C, COX14, TUB3, NDI1, COQ5, ZDS2, CAC2, CUE4, TSL1, TAF13, VPS9, RPM2, TUB1, YML083C, ATP18, CFF1, CPR3, HUG1, SPC2,
YML053C, SUR7, GSF2, PRM6, RCF1, YOX1, ERV25, MRPL39, HXT2, PEX9, CSI1, YMR027W, FAR8, EIS1, CSM3, STB2, BUB2, AAC1, SAM37, ARG7, ABF2, SDD2, PDS5, VPS20, CTF18,
ISF1, ADH3, YMR085W, PDL32, CTF13, SNO1, SNZ1, MTG1, LAF1, YMR103C, YPK2, PGM2, ILV2, YMR114C, YMR122C, GID8, RIM11, FDO1, NDE1, IMP1, YIM1, MRPS8, YMR158C-A, CVM1, INP2,
FPY1, SSO2, HSC82, ICY1, CIK1, CLN1, YMR206W, MGL2, GAS3, FUS2, YHM2, COA6, HOR7, MLO1, TPS3, YMR262W, PPA2, RRN9, SCS7, CAT8, AEP2, TDA1, GOT1, LIP1, ADH2,
GLC8, YMR315W, YMR320W, YMR321C, YRF1-6, SNZ2, THI12, AAD14, RPD3, RFA2, ZIM17, MRPS18, BXI1, TOS6, PCL1, CUS2, MRPL10, WSC2, ERG24, PRM1, GOR1, TOF1, SEC2, ALP1, PDR17,
ATG2, PDR16, CNM67, SSU72, ADE12, PEX17, NNR1, SLZ1, RHO5, MRPL22, MDG1, FMP41, GIM3, INN1, ALF1, LSM7, MFA2, MPF1, SRV2, FPR1, FYV6, NRK1, TEP1, SPC98, ESBP6,
YNL115C, INP52, LEU4, OCA1, RAS2, END3, PMS1, TPM1, APJ1, MSK1, RNH201, LAT1, OCA2, YNL046W, LAP2, YNL040W, IDH1, HHT2, HHF2, SPO1, SIS1, PET8, CIT1, ATO2, NRM1,
YNR014W, MRPL50, SOL1, ARC35, MRPS12, PET494, LYS9, BIO3, YNR068C, BSC5, YNR071C, HXT17, MAN2, AIF1, AAD15, YOL160W, IMA2, DCP1, PEX11, RIB4, GAS4, VPS68, RPL25, RRI2, PTH4,
SKM1, MDY2, ZEO1, COQ3, SPO21, MSH2, DUF1, MHF1, ADH1, ATG19, SDH5, NUF2, MET22, GPD2, ARG1, GPM3, AIM39, DDR2, RRT8, LDS2, OPI10, ESC8, IRC10, YOL014W, HTZ1,
RPB11, YOR012W, ERP4, HSP10, STI1, IRC23, VHS3, YOR062C, RPL3, CYT1, GYP1, NRT1, SGO1, CDC21, LPX1, TCB1, YVC1, KTR1, OST2, LEU9, YOR111W, PFY1, LEO1, CAT5, ORT1,
YOR131C, IDH2, LSC1, ATG40, PET123, PNS1, RPS28A, DCS2, MPC54, GAC1, SYC1, DCI1, GSP2, TUF1, SPR1, PEX27, MRM1, HIS3, AIM41, ODC2, DSC3, HER1, MCP1, DGA1, ENV9,
SRL1, CDC31, DSE3, RBL2, TPO4, FSH3, HUA2, RDL1, YOR289W, MUM3, MBF1, CPA1, SPS4, YOR314W, FAA1, PMT3, PRO2, VMA4, YOR343C, PYK2, CIR2, SNX3, HAP5, YOR376W, PHR1,
YOR387C, YRF1-7, SAM4, ATP15, MDL2, KAR9, ACM1, DIP5, YPL264C, FUM1, BBP1, YAH1, ATG41, RPL36B, GAL4, YPL247C, CIN2, HSP82, VMA11, USV1, MMT2, FMP40, SAR1, IPL1, PGC1,
OXR1, CUP9, SET6, SVS1, RAD53, PXA1, POC4, ISU1, ODC1, HHO1, SPC29, RNY1, HOS3, YPL113C, CAR1, CQD1, FMP30, ATG21, EEB1, SSU1, GLR1, YDC1, ATP4, YPL077C, HTC1,
RGL1, VPS28, ALD6, MFM1, GRX5, SUR1, LEE1, MRX11, SRL4, SMA1, SKS1, RMI1, HST2, CIP1, MRPS16, RET3, TFC8, LSP1, ULA1, CIT3, PDH1, ICL2, MRX21, CMR3, YPR014C,
YPR015C, RLF2, YPR027C, YOP1, CSR2, VMA13, MSF1, NHP6A, YPR053C, BRR1, YMC1, JID1, YPR063C, YPR064W, SNT309, YTH1, GLD1, DBF20, PIS1, CLB5, NCE102, NCA2, TDA6, RHO1, MRP2,
YPR172W, HDA3, GDB1, ATG13, QCR2, SNR86, BDH2, BDH1, PEX22, ACS1, BOL1, CYC3, CDC19, YAL037W, MTW1, FRT2, SAW1, ERP2, SSA1, TFC3, ERP1, RFA1, SEN34, UIP3, PRM9,
MST28, YAR068W, YBL113C, RTG3, SFT2, ATP1, BNA4, SCS22, HOI1, BOI1, PET112, CMC2, IAI11, SAS3, PSY4, COR1, ECM13, MRPL16, RIB1, HEK2, SHE1, YBL029C-A, YBL029W, HAP3, HTA2,
HTB2, ECM15, NTH2, COQ1, HHF1, HHT1, IPP1, GRX7, OLA1, ETR1, RPL4A, PDX3, SCO1, FIG1, QDR3, TCM62, GIP1, FMP23, REB1, RFS1, YBR053C, YRO2, MRX18, TSC3, ORC2,
BAP2, ALG14, YBR071W, SLM4, UBC4, TEC1, AAC3, POL30, SRS2, SIP4, ARG3, IML2, PRY1, ICS3, PSF2, ARG2, YJL068C, DLS1, COA3, YHC3, IKS1, TDH1, CHM7, AIM22, SDH9,
YJL043W, IRC18, YPR204W, CSH1, LYS20, YDR524C-B, YER053C-A, SNR190, YGR109W-A, YGR121W-A, YGR204C-A, SUF10, YGR240C-A, SNR11, RDN5-6, YIL082W-A, DPI8, LLP1, YLR157C-C, LYS21, YLR154C-H, YSF3, GIP2, CMC4, VMA9,
YNL042W-B, YOL164W-A, YOL155W-A, YOL038C-A, MIP6, YRF1-8, COA2, SPO24, YAL037C-A, AAP1, SNR35, SNR43, SNR48, SNR51, SNR70, SUF2, YGR161W-C, YLR159C-A, YPR159C-A, YNCL0007W, NAG1, MIN6, YDR524W-C, YLR157W-D, ICR1,
RUF21, COX26, FMP49, MEO1, RDN5-1, MIN7, YER190C-B, YGL194C-A, YJL077W-A, YPR170W-B, RDN5-2, RDN5-3, RDN5-4, RDN5-5

Systematic name: YER040W
Product: nitrogen-responsive transcriptional regulator GLN3
